Reaction: S-adenosyl-L-homocysteine (MNXM1102167) + 5'-deoxyadenosine (MNXM1103313) + FMN (MNXM1364147) + a 7,8-dimethylmenaquinone (MNXM1562660) + L-methionine (MNXM738804) = FMNH2 (MNXM1107623) + 2 S-adenosyl-L-methionine (MNXM1363767) + a 7-methylmenaquinone (MNXM1562662)
Not balanced or not checked.

The same reaction in each source database:
- MetaCyc: 2 S-adenosyl-L-methionine + a 7-methylmenaquinone + a reduced flavodoxin => a 7,8-dimethylmenaquinone + S-adenosyl-L-homocysteine + L-methionine + 5'-deoxyadenosine + an oxidized flavodoxin + 2 H+

Names: menaquinone C(8)-methyltransferase
EC numbers: 2.1.1.350 (menaquinone C(8)-methyltransferase)
Source identifiers: MetaCyc RXN-23117
MetaNetX MNXR199808
